Rabeprazole
Homo sapiens, Comparative Toxicogenomics Database, MeSH D064750

Rabeprazole results in increased expression of mRNA:
- CYP1A1, CYP1A2 (PMID 12623754)
- HAMP (PMID 31669099)

Rabeprazole results in decreased activity of protein:
- CYP1A1, CYP1B1 (PMID 33814510)

Rabeprazole results in increased expression of protein:
- CYP1A1 (PMID 9041675)
- POMC (PMID 16524691)

Interactions in context:
- CYP2C19 affects the susceptibility to [Tacrolimus co-treated with Rabeprazole] (PMID 17377957)
- CYP2C19 gene affects the susceptibility to Rabeprazole (PMID 15903128)
- CYP3A5 affects the susceptibility to [Tacrolimus co-treated with Rabeprazole] (PMID 17377957)
- Rabeprazole inhibits the reaction [SLC22A2 protein results in increased uptake of 4-(4-dimethylaminostyryl)-1-methylpyridinium] (PMID 21599003)
